# TOMM40
Organism: Homo sapiens
Identifier: O96008
Protein name: Mitochondrial import receptor subunit TOM40 homolog

Regulation collected from pathway and interaction resources:
Signalling regulators without a cited paper, each inhibits TOMM40: IGFALS, SOD1 [KEGG]
Binding partners, no direction known: TOMM22 [BioGRID, HINT, SPIKE; PMID 17635912, 15644312, 33083003, 33846286, 33961781, 35733257, 17145710]; TOMM7 [HINT, HPRD, SPIKE; PMID 33083003, 33846286, 35733257, 12198123, 17145710]

Intercellular roles and location: extracellular, intracellular, transmembrane